Organism: Homo sapiens
Source: iPTMnet

Substrates (phosphorylation sites) (3):
- MAP2 (microtubule associated protein 2): S1540 (HPRD); S1679 (HPRD); S1710 (HPRD); S1795 (HPRD); S1799 (HPRD); S1802 (HPRD); S184 (HPRD); S323 (HPRD); S354 (HPRD); S439 (HPRD); S443 (HPRD); S446 (HPRD); S385 (HPRD); S1679 (neXtProt); S1710 (neXtProt); PMID 8631898
- MAP4 (microtubule associated protein 4): S1073 (HPRD); S928 (HPRD); S941 (HPRD); S1073 (neXtProt); S941 (neXtProt); PMID 17693683, 18212344, 18452278, 18669648, 18707149, 19415658, 19651622, 20068231, 20166139, 8631898, 18767875, 20058876
- MAPT (microtubule associated protein tau): S204 (HPRD); S235 (HPRD); S267 (HPRD); S247 (HPRD); S266 (HPRD); S298 (HPRD); S262 (HPRD); S293 (HPRD); S305 (HPRD); S324 (HPRD); S356 (HPRD); S214 (neXtProt); S396 (neXtProt); T212 (neXtProt); T217 (neXtProt); S579 (SIGNOR); S641 (SIGNOR); S673 (SIGNOR); S579 (UniProt); PMID 10090741, 12387894, 7706316, 8999860, 9735171, 9771888, 9832145, 7931292, 10737616, 12435421, 21985311, 21215781 and 1 more

Enzyme: MARK1 (microtubule affinity regulating kinase 1)
